# The Viral Pore-forming Membrane Fusion Protein-2 (VMFP2) Family (TC 1.G.2)

Transporter Classification Database family. Class 1: Channels/Pores; subclass 1.G: Viral Fusion Pores. Superfamily: Viral Envelope Fusion Protein (Env-FP) Superfamily.

Like the Influenza HA protein, the Paramyxovirus F protein is of Class I (White et al. 2008) and shares the characteristics noted in the description for family 1.H.1. It is the second best charaterized Class I viral fusion protein. The crystal structures of various ectodomains are known. The F protein consists of three domains, domains, I, II, and III (Lamb and Jardetzky, 2007).